Organism: Bifidobacteriaceae
Source: RegPrecise 3
Regulator type: RNA regulatory element
Genomes: Bifidobacterium longum NCC2705 (10 genes); Bifidobacterium adolescentis ATCC 15703 (7 genes); Bifidobacterium bifidum NCIMB 41171 (4 genes); Bifidobacterium dentium Bd1 (12 genes); Bifidobacterium animalis subsp. lactis AD011 (10 genes); Bifidobacterium breve DSM 20213 (8 genes); Bifidobacterium angulatum DSM 20098 (11 genes); Gardnerella vaginalis 409-05 (11 genes); Bifidobacterium gallicum DSM 20093 (6 genes)

Regulated gene orthologs, most conserved first:
- thiM (Hydroxyethylthiazole kinase (EC 2.7.1.50)): 8 of 9 genomes (BL0115, BAD_1144, BbifN4_010100001942, BDP_1597, BLA_0814, BIFBRE_00589, BIFANG_01690, BIFGAL_00330)
- ykoE (Substrate-specific component YkoE of thiamin-regulated ECF transporter for HydroxyMethylPyrimidine): 8 of 9 genomes (BL1071, BAD_0950, BDP_1328, BLA_1236, BIFBRE_00957, BIFANG_01019, HMPREF0424_0412, BIFGAL_01797)
- thiS (Sulfur carrier protein ThiS): 6 of 9 genomes (BL1055a, BbifN4_010100006723, BDP_0149, BIFBRE_00980, BIFANG_00619, HMPREF0424_1285)
- thiG (Thiazole biosynthesis protein ThiG): 6 of 9 genomes (BL1055, BbifN4_010100006718, BDP_0147, BIFBRE_00981, BIFANG_00617, HMPREF0424_1284)
- thiEC (Thiamin-phosphate pyrophosphorylase (EC 2.5.1.3) / Thiamin biosynthesis protein ThiC): 6 of 9 genomes (BL0114, BbifN4_010100001937, BDP_1598, BIFBRE_00588, BIFANG_01691, HMPREF0424_0892)
- ykoD (Duplicated ATPase component YkoD of energizing module of thiamin-regulated ECF transporter for HydroxyMethylPyrimidine): 6 of 9 genomes (BL1070, BAD_0949, BDP_1327, BLA_1237, BIFBRE_00958, BIFANG_01020)
- COG0011 (Thiamin/hydroxymethyl pyrimidine-binding protein-like, putative): 5 of 9 genomes (BL0112, BAD_1147, BDP_1600, BLA_0816, BIFANG_01693)
- tenA (Thiaminase II (EC 3.5.99.2)): 5 of 9 genomes (BL0804, BDP_1341, BLA_1213, BIFBRE_01283, BIFANG_01057)
- ykoC (Transmembrane component YkoC of energizing module of thiamin-regulated ECF transporter for HydroxyMethylPyrimidine): 5 of 9 genomes (BL1069, BAD_0948, BDP_1326, BIFBRE_00959, BIFANG_01021)
- thiD (Phosphomethylpyrimidine kinase (EC 2.7.4.7)): 4 of 9 genomes (BL0113, BAD_1146, BDP_1599, BIFANG_01692)
- thiF (Sulfur carrier protein adenylyltransferase ThiF): 3 of 9 genomes (BDP_0148, BIFANG_00618, HMPREF0424_1283)
- thiP (Thiamin ABC transporter, permease protein): 3 of 9 genomes (BLA_1029, HMPREF0424_0660, BIFGAL_01225)
- thiB (Thiamin ABC transporter, substrate-binding component): 3 of 9 genomes (BLA_1028, HMPREF0424_0659, BIFGAL_01226)
- thiQ (Thiamin ABC transporter, ATPase component): 3 of 9 genomes (BLA_1027, HMPREF0424_0658, BIFGAL_01227)
- thiED (Thiamin-phosphate pyrophosphorylase (EC 2.5.1.3) / Phosphomethylpyrimidine kinase (EC 2.7.4.7)): 2 of 9 genomes (BLA_0815, BIFGAL_00331)
- thiE (Thiamin-phosphate pyrophosphorylase (EC 2.5.1.3)): 1 of 9 genomes (BAD_1145)
- tenA2 (Thiaminase II (EC 3.5.99.2)): 1 of 9 genomes (BDP_2140)
- ykoDC (Duplicated ATPase component YkoD of energizing module of thiamin-regulated ECF transporter for HydroxyMethylPyrimidine / Transmembrane component YkoC of energizing module of thiamin-regulated ECF transporter for HydroxyMethylPyrimidine): 1 of 9 genomes (HMPREF0424_0414)
- thiO (Glycine oxidase ThiO (EC 1.4.3.19)): 1 of 9 genomes (HMPREF0424_1286)
- thiME (Hydroxyethylthiazole kinase (EC 2.7.1.50) / Thiamin-phosphate pyrophosphorylase (EC 2.5.1.3)): 1 of 9 genomes (HMPREF0424_1158)

Regulog: TPP - Bifidobacteriaceae
Biological process: Thiamine biosynthesis
Effector: Thiamine pyrophosphate
Regulator family: RF00059
